Reaction catalysed:
- 6'''-deamino-6'''-hydroxyneomycin C + O2 = 6'''-deamino-6'''-oxoneomycin C + H2O2
Rhea reactions: 6'''-deamino-6'''-hydroxyneomycin C + O2 = 6'''-deamino-6'''-oxoneomycin C + H2O2 (RHEA:34047)
Cofactors recorded on its proteins: FAD (1)
Pathways recorded on its proteins:
- Antibiotic biosynthesis; neomycin biosynthesis (1)

Swiss-Prot proteins (1 in 1 organisms):
- Streptomyces fradiae (Streptomyces roseoflavus): neoG (Q53U15)

This is EC 1.1.3.44, 6'''-hydroxyneomycin C oxidase.
Class: Oxidoreductases (EC 1.-.-.-) > Acting on the CH-OH group of donors (EC 1.1.-.-) > With oxygen as acceptor (EC 1.1.3.-)
Comments:
- Involved in the biosynthetic pathway of aminoglycoside antibiotics of the neomycin family.
- Works in combination with EC 2.6.1.95 to replace the 6'''-hydroxy group of 6'''-hydroxyneomycin C with an amino group.
- Also catalyzes EC 1.1.3.43.
